Spinosyn A (cpd07938) in ModelSEED biochemistry

formula C41H66NO10, charge 1, mass 732.0; SMILES CC[C@H]1CCC[C@H](O[C@H]2CC[C@H]([NH+](C)C)[C@@H](C)O2)[C@@H](C)C(=O)C2=C[C@@H]3[C@@H](C=C[C@@H]4C[C@@H](O[C@@H]5O[C@@H](C)[C@H](OC)[C@@H](OC)[C@H]5OC)C[C@@H]34)[C@@H]2CC(=O)O1; InChIKey SRJQTHAZUNRMPR-UYQKXTDMSA-O

Synonyms: A 83543A; Spinosad factor A; lepicidin A

KEGG C11054; MetaCyc CPD-13385

Formed in:
- dTDP-D-forosamine + (2R,3aS,5aR,5bS,9S,13S,14R,16aS,16bR)-9-ethyl-13-hydroxy-14-methyl-2-{[(3R,4R,5S,6S)-3,4,5-trimethoxy-6-methyloxan-2-yl]oxy}-1H,2H,3H,3aH,5aH,5bH,6H,7H,9H,10H,11H,12H,13H,14H,15H,16aH,16bH-as-indaceno[3,2-d]oxacyclododecane-7,15-dione <=> H+ + dTDP + Spinosyn A (rxn47377)
Consumed in:
- S-Adenosyl-L-methionine + Spinosyn A <=> S-Adenosyl-homocysteine + H+ + Spinosyn D (rxn59886)